Pathway figure: Schematic representation of folate metabolism illustrating the entry of natural folates and folic acid into the pathway, and flow of methyl groups towards either DNA synthesis or DNA methylation
Paper: Folate and colorectal cancer prevention. R A Hubner, et al. Br J Cancer. 2009 Jan 27;100(2):233-239. PMC2634716, F1

Caption: Schematic representation of folate metabolism illustrating the entry of natural folates and folic acid into the pathway, and flow of methyl groups towards either DNA synthesis or DNA methylation. RFC, reduced folate carrier; hFR, human folate receptor; MTR, methionine synthase; MTHFR, methylenetetrahydrofolate reductase; SHMT, serine hydroxymethlytransferase; TS, thymidylate synthase; THF, tetrahydrofolate; DHF, dihydrofolate; SAM, S-adenosylmethionine; SAH, S-adenosylhomocysteine; dUMP, deoxyuridine monophosphate; dTMP, deoxythymidine monophosphate.
